Reaction: 13,15-O-didesmethyl tacrolimus (MNXM744404) [side 1] = 13,15-O-didesmethyl tacrolimus (MNXM744404) [side 2]
Mass and charge balanced. Transport between compartments.
Compounds:
- 13,15-O-didesmethyl tacrolimus (MNXM744404; biggM:1513tacr), C42H65NO12, charge 0, SMILES C=CCC1/C=C(/C)CC(C)CC(O)C(O)C2CC(C)C(O)(O2)C(=O)C(=O)N2CCCCC2C(=O)OC(C(C)=CC2CCC(O)C(OC)C2)C(C)C(O)CC1=O

The same reaction in each source database:
- BiGG: 13,15-O-didesmethyl tacrolimus [cytosol] = 13,15-O-didesmethyl tacrolimus [endoplasmic reticulum]
- BiGG: 13,15-O-didesmethyl tacrolimus [extracellular] = 13,15-O-didesmethyl tacrolimus [cytosol]
- BiGG: 13,15-O-didesmethyl tacrolimus [model boundary] = 13,15-O-didesmethyl tacrolimus [extracellular]

Names: Exit of 13,15-O-didesmethyl tacrolimus into portal blood; Exchange reaction for 13,15-O-didesmethyl tacrolimus in intestinal lumen

Source identifiers: BiGG 1513TACRitr, BiGG 1513TACRtep, BiGG EX_1513tacr_e
MetaNetX MNXR156297
